Reaction: S-adenosyl-L-homocysteine (MNXM1102167) + H(+) (MNXM1) + sterigmatocystin (MNXM732784) = S-adenosyl-L-methionine (MNXM1363767) + 6-demethylsterigmatocystin (MNXM3516)
Mass and charge balanced.

The same reaction in each source database:
- KEGG: S-Adenosyl-L-methionine + 6-Demethylsterigmatocystin <=> S-Adenosyl-L-homocysteine + Sterigmatocystin
- MetaCyc: S-adenosyl-L-methionine + 6-demethylsterigmatocystin => H+ + S-adenosyl-L-homocysteine + sterigmatocystin
- Rhea: 6-demethylsterigmatocystin + S-adenosyl-L-methionine = sterigmatocystin + S-adenosyl-L-homocysteine + H(+)
- ModelSEED: S-Adenosyl-L-methionine + 6-Demethylsterigmatocystin = S-Adenosyl-homocysteine + H+ + Sterigmatocystin

Names: S-adenosyl-L-methionine:6-demethylsterigmatocystin 6-O-methyltransferase; S-Adenosyl-L-methionine:6-demethylsterigmatocystin 6-O-methyltransferase; 6-O-methyltransferase; O-methyltransferase I; R03112; S-Adenosyl-L-methionine:6-demethylsterigmatocystin; demethylsterigmatocystin 6-O-methyltransferase; demethylsterigmatocystin methyltransferase
EC numbers: 2.1.1.109 (demethylsterigmatocystin 6-O-methyltransferase)
Source identifiers: KEGG R03112, MetaCyc 2.1.1.109-RXN, Rhea 11504, ModelSEED rxn02232
MetaNetX MNXR107955
